EC 3.1.1.103: teichoic acid D-alanine hydrolase (BRENDA)

Protein in Staphylococcus aureus: fmtA (O50608) [Komatsuzawa 1997, Komatsuzawa 1999]; studied in [Qamar 2012, Fan 2007, Rahman 2016, Zhao 2012]; flp (Q9KJ74) [Komatsuzawa 2000]
Natural substrates and products in Staphylococcus aureus: [(4-D-Ala)-(2-GlcNAc)-Rib-ol-P]n-[Gro-P]m-ManNAc-GlcNAc-PP-peptidoglycan + H2O -> [(2-GlcNAc)-Rib-ol-P]n-[Gro-P]m-ManNAc-GlcNAc-PP-peptidoglycan + D-alanine [Komatsuzawa 1997, Komatsuzawa 1999, Qamar 2012, Fan 2007, Rahman 2016, Zhao 2012]; the enzyme hydrolyzes the ester bond between D-Ala and the backbone of teichoic acids, which are polyglycerol-phosphate or polyribitol-phosphate polymers found in the Staphylococcus aureus cell envelope [Rahman 2016]
Substrates and products in Staphylococcus aureus: Nalpha,Nepsilon-diacetyl-L-Lys-D-Ala-D-Ala + H2O -> Nalpha,Nepsilon-diacetyl-L-Lys-D-Ala + D-Ala [Qamar 2012]; the enzyme shows very low esterase activity on 4-nitrophenyl butyrate and 4-nitrophenyl acetate, and no activity with D-alanine methyl ester and L-alanine 4-nitroanilide [Rahman 2016]; Nalpha,Nepsilon-diacetyl-Lys-D-Ala-D-Ala + H2O -> Nalpha,Nepsilon-diacetyl-Lys-D-Ala + D-alanine [Rahman 2016]
Inhibitors (-) in Staphylococcus aureus: the enzyme is intrinsically resistant to beta-lactam inactivation [Fan 2007]
Function in Staphylococcus aureus: malfunction (enzyme mutants have increased susceptibilities to beta-lactams in the presence or absence of 0.02% Triton X-100 compared with the susceptibilities of the parent strains, while the susceptibilities of the mutants to other antibiotics are not altered) [Komatsuzawa 1997]; physiological function (the enzyme is involved in cell wall synthesis) [Komatsuzawa 1997]; physiological function (the enzyme affects the methicillin resistance level in methicillin-resistant Staphylococcus aureus) [Komatsuzawa 1999]; physiological function (the enzyme has weak D-Ala-D-Ala-carboxypeptidase activity and is capable of covalently incorporating C14-Gly into cell walls) [Qamar 2012]; malfunction (the inactivation of the enzyme in two methicillin-resistant Staphylococcus aureus strains does not cause a reduction in methicillin resistance) [Komatsuzawa 2000]; physiological function (the penicillin-binding protein may compensate for suppressed peptidoglycan biosynthesis underbeta-lactam induced cell wall stress conditions) [Fan 2007]; physiological function (the enzyme modulates D-alanylation of teichoic acids and is involved in cell division, biofilm formation, autolysis, and colonization) [Rahman 2016]; physiological function (the enzyme is part of the core cell wall stimulon and is involved in methicillin resistance in Staphylococcus aureus) [Zhao 2012]
Expression in Staphylococcus aureus: the transcription of the enzyme is not changed by the addition of vancomycin or tetracycline [Komatsuzawa 1999]; up-regulated (the transcription of the enzyme is dose dependently increased by the addition of beta-lactam antibiotics, fosfomycin, and bacitracin) [Komatsuzawa 1999]; up-regulated (SarA is essential for the induction of enzyme expression by cell wall-specific antibiotic) [Zhao 2012]
Localisation in Staphylococcus aureus: membrane [Komatsuzawa 1999]; cell wall [Qamar 2012, Rahman 2016]
Variants in Staphylococcus aureus: S127A (the mutant show strongly reduced activity and no DD-carboxypeptidase activity compared to the wild type enzyme) [Qamar 2012]; K130A (the mutant has 16% of wild type activity) [Rahman 2016]; S127A (the mutant has 16% of wild type activity) [Rahman 2016]
Subunits in Staphylococcus aureus: x * 56400, calculated from amino acid sequence [Komatsuzawa 2000]; monomer (1 * 43031, electrospray ionization mass spectrometry) [Fan 2007]; monomer (1 * 43032, calculated from amino acid sequence) [Fan 2007]
Molecular weight in Staphylococcus aureus: 43048 Da (gel filtration) [Fan 2007]
Cloning in Staphylococcus aureus: expressed in Escherichia coli HMS174 cells [Komatsuzawa 1999]; expressed in Escherichia coli BL21(DE3) cells [Qamar 2012, Fan 2007, Zhao 2012]
Purification in Staphylococcus aureus: SP-Sepharose column chromatography, Hiprep butyl column chromatography, and Superdex 75 gel filtration [Fan 2007]; SP-Sepharose column chromatography and Superdex 75 gel filtration [Zhao 2012]
Names used in Staphylococcus aureus: FMT [Komatsuzawa 1997]; fmtA [Komatsuzawa 1999, Qamar 2012, Fan 2007, Rahman 2016, Zhao 2012]; FLP [Komatsuzawa 2000]; fmtA-like protein [Komatsuzawa 2000]

Protein in Staphylococcus aureus RN4220: studied in [Qamar 2012, Zhao 2012]
Natural substrates and products in Staphylococcus aureus RN4220: [(4-D-Ala)-(2-GlcNAc)-Rib-ol-P]n-[Gro-P]m-ManNAc-GlcNAc-PP-peptidoglycan + H2O -> [(2-GlcNAc)-Rib-ol-P]n-[Gro-P]m-ManNAc-GlcNAc-PP-peptidoglycan + D-alanine [Qamar 2012, Zhao 2012]
Substrates and products in Staphylococcus aureus RN4220: Nalpha,Nepsilon-diacetyl-L-Lys-D-Ala-D-Ala + H2O -> Nalpha,Nepsilon-diacetyl-L-Lys-D-Ala + D-Ala [Qamar 2012]

Protein in Staphylococcus aureus KSA8: fmtA (O50608) [Komatsuzawa 1997, Komatsuzawa 1999]
Natural substrates and products in Staphylococcus aureus KSA8: [(4-D-Ala)-(2-GlcNAc)-Rib-ol-P]n-[Gro-P]m-ManNAc-GlcNAc-PP-peptidoglycan + H2O -> [(2-GlcNAc)-Rib-ol-P]n-[Gro-P]m-ManNAc-GlcNAc-PP-peptidoglycan + D-alanine [Komatsuzawa 1997, Komatsuzawa 1999]

Protein in Staphylococcus aureus Mu50: studied in [Fan 2007]
Natural substrates and products in Staphylococcus aureus Mu50: [(4-D-Ala)-(2-GlcNAc)-Rib-ol-P]n-[Gro-P]m-ManNAc-GlcNAc-PP-peptidoglycan + H2O -> [(2-GlcNAc)-Rib-ol-P]n-[Gro-P]m-ManNAc-GlcNAc-PP-peptidoglycan + D-alanine [Fan 2007]

Protein in Staphylococcus aureus ISP3: flp (Q9KJ74) [Komatsuzawa 2000]

References:
[Komatsuzawa 1997] Komatsuzawa, H.; Sugai, M.; Ohta, K.; Fujiwara, T.; Nakashima, S.; Suzuki, J.; Lee, C.; Suginaka, H. Cloning and characterization of the fmt gene which affects the methicillin resistance level and autolysis in the presence of triton X-100 in methicillin-resistant Staphylococcus aureus (1997), Antimicrob. Agents Chemother., 41, 2355-2361 .
[Komatsuzawa 1999] Komatsuzawa, H.; Ohta, K.; Labischinski, H.; Sugai, M.; Suginaka, H. Characterization of fmtA, a gene that modulates the expression of methicillin resistance in Staphylococcus aureus (1999), Antimicrob. Agents Chemother., 43, 2121-2125 .
[Qamar 2012] Qamar, A.; Golemi-Kotra, D. Dual roles of FmtA in Staphylococcus aureus cell wall biosynthesis and autolysis (2012), Antimicrob. Agents Chemother., 56, 3797-3805 .
[Komatsuzawa 2000] Komatsuzawa, H.; Choi, G.; Fujiwara, T.; Huang, Y.; Ohta, K.; Sugai, M.; Suginaka, H. Identification of a fmtA-like gene that has similarity to other PBPs and beta-lactamases in Staphylococcus aureus (2000), FEMS Microbiol. Lett., 188, 35-39 .
[Fan 2007] Fan, X.; Liu, Y.; Smith, D.; Konermann, L.; Siu, K.; Golemi-Kotra, D. Diversity of penicillin-binding proteins Resistance factor FmtA of Staphylococcus aureus (2007), J. Biol. Chem., 282, 35143-35152 .
[Rahman 2016] Rahman, M.; Hunter, H.; Prova, S.; Verma, V.; Qamar, A.; Golemi-Kotra, D. The Staphylococcus aureus methicillin resistance factor FmtA is a D-amino esterase that acts on teichoic acids (2016), mBio, 7, e0207015 .
[Zhao 2012] Zhao, Y.; Verma, V.; Belcheva, A.; Singh, A.; Fridman, M.; Golemi-Kotra, D. Staphylococcus aureus methicillin-resistance factor fmtA is regulated by the global regulator SarA (2012), PLoS ONE, 7, e43996 .